Pathway figure: Model of PIDD maturation and its impact on the selection of signaling pathways
Paper: Autoproteolysis of PIDD marks the bifurcation between pro-death caspase-2 and pro-survival NF-κB pathway. Antoine Tinel, et al. EMBO J. 2007 Jan 10;26(1):197-208. PMC1782377, F7

Caption: Model of PIDD maturation and its impact on the selection of signaling pathways. Upon synthesis, PIDD folds into a conformation in which one of the potential splicing sites, S446, is immediately active, leading to the generation of PIDD-N and PIDD-C fragments (1). Cleavage at the PIDD-C proteolytic site (2) presumably induces a slight conformational change at the PIDD-CC cleavage site, allowing the proteolytic activity of this site to become active as well, although this second cleavage event appears to be regulated by yet another mechanism, coupled to the severity of the DNA damage (3). The two cleavage events in PIDD lead to the generation of two fragments with distinct functions. Cleavage at S446 generates PIDD-C, which is able to bind RIP1 and NEMO and as such triggers an NF-κB response. Cleavage at S588 generates PIDD-CC, which binds to RAIDD and therefore recruits and activates caspase-2. These two signaling pathways seem to be constitutively inhibited and become activated only upon genotoxic stress.
